EC 1.11.1.13: manganese peroxidase (BRENDA) (part 2 of 10)
Reaction: 2 Mn(II) + 2 H+ + H2O2 = 2 Mn(III) + 2 H2O
Substrates and products in Phanerodontia chrysosporium: Mn2+ + H+ + H2O2 -> Mn3+ + H2O (unique binding and oxidation site for Mn2+, single Mn atom is hexacoordinate, with two water ligands and four carboxylate ligands from heme propionate 6 and amino acids Glu-35, Glu-39 and Asp-179; product: freely diffusible, enzyme-generated Mn(III)-organic-acid complex oxidizes phenolic substrates) [Gelpke 2000]; Mn2+ + H+ + H2O2 -> Mn3+ + H2O (unique binding and oxidation site for Mn2+, single Mn atom is hexacoordinate, with two water ligands and four carboxylate ligands from heme propionate 6 and amino acids Glu-35, Glu-39 and Asp-179; product: Mn3+ oxidizes lignin) [Gelpke 2000, Kishi 1997, Youngs 2000]; Mn2+ + H+ + H2O2 -> Mn3+ + H2O (role for Arg-177 in promoting efficient Mn2+ binding and oxidation by MnP; product: freely diffusible, enzyme-generated Mn(III)-organic-acid complex oxidizes phenolic substrates) [Gelpke 2000]; Mn2+ + H+ + H2O2 -> Mn3+ + H2O (role for Arg-177 in promoting efficient Mn2+ binding and oxidation by MnP; product: Mn3+ oxidizes lignin) [Gelpke 2000]; enzyme oxidizes bromide [Gelpke 2000]; Mn2+-independent peroxidase activity on 2,6-dimethoxyphenol and veratryl alcohol [Sarkar 1997, Palma 2000]; Mn2+-independent oxidase activity on NAD(P)H [Sarkar 1997]; Mn2+ + H+ + H2O2 -> Mn3+ + H2O (product: Mn3+ oxidizes 2,6-dimethoxyphenol) [Matsubara 1996, Palma 2000]; no activity with veratryl alcohol [Palma 2000]; Mn2+ + H+ + H2O2 -> Mn3+ + H2O (product: Mn3+ oxidizes lignin) [Hofrichter 2002]; Mn2+ + H+ + H2O2 -> Mn3+ + H2O (product: oxidation and cleavage of a phenolic lignin model dimer and its products, MnP catalyzes C-alpha-C-beta cleavages, C-alpha-oxidation and alkyl-aryl cleavages of phenolic syringyl type beta-1 lignin structures via Mn3+) [Hofrichter 2002]; MnP oxidizes polycyclic aromatic hydrocarbons [Hofrichter 2002]; MnP oxidizes nitroaromatic compounds [Hofrichter 2002]; ferrocyanide + H+ + H2O2 <=> ferricyanide + H2O [Kishi 1997]; Mn2+ + H+ + H2O2 -> Mn3+ + H2O (unique binding and oxidation site for Mn2+, single Mn atom is hexacoordinate, with two water ligands and four carboxylate ligands from heme propionate 6 and amino acids Glu-35, Glu-39 and Asp-179; product: Mn3+ oxidizes phenolic lignin model compounds) [Youngs 2000]; Mn2+ + H+ + H2O2 -> Mn3+ + H2O (unique binding and oxidation site for Mn2+, single Mn atom is hexacoordinate, with two water ligands and four carboxylate ligands from heme propionate 6 and amino acids Glu-35, Glu-39 and Asp-179; product: Mn3+ oxidizes a variety of phenols) [Youngs 2000]
Substrates and products in Phanerodontia chrysosporium: Mn2+-independent oxidation of small phenolic compounds, such as guaiacol and dimethoxyphenol, rates are greatly reduced compared with the Mn-mediated reaction [Youngs 2000]; Mn2+ + H2O2 -> Mn3+ + H2O [Sundaramoorthy 2005, Ruiz-Duenas 2009]; 2,6-dimethoxyphenol + H2O2 -> ? [Gu 2003, Urek 2004, Hu 2009]; bromocresol green + H2O2 -> ? [Christian 2003]; bromocresol purple + H2O2 -> ? [Christian 2003]; bromophenol blue + H2O2 -> ? [Christian 2003]; bromophenol red + H2O2 -> ? [Christian 2003]; bromothymol blue + H2O2 -> ? [Christian 2003]; guaiacol + H2O2 -> ? [Christian 2003, Hwang 2008]; m-cresol purple + H2O2 -> ? [Christian 2003]; o-cresol red + H2O2 -> ? [Christian 2003]; thymol blue + H2O2 -> ? [Christian 2003]; 4-(4-hydroxy-3-methoxy-phenyl)-2-butanone + H2O2 -> 4-[6,2'-dihydroxy-5,3'-dimethoxy-5'-(3-oxo-butyl)-biphenyl]-butan-2-one + 4-(4-hydroxy-3-methoxyphenyl)-3-buten-2-one + 4-[6,2'-dihydroxy-5,3'-dimethoxy-5'-(3-oxo-butyl)-biphenyl]-3-buten-2-one + 3-(3-oxo-butyl)-hexa-2,4-dienedioic acid-1-methyl ester (3-(3-oxo-butyl)-hexa-2,4-dienedioic acid-1-methyl ester is the dominant product) [Hwang 2008]; Mn2+ + 2,6-dimethoxyphenol + H2O2 -> ? [Zhang 2009]; guaiacol + H2O2 -> tetraguaiacol + H2O [Hu 2009]; Amplex Red + H2O2 -> ? [Ninomiya 2014]; Mn2+ + H2O2 + oxytetracycline -> Mn3+ + ? [Wen 2010]; Mn2+ + H2O2 + tetracycline -> Mn3+ + ? [Wen 2010]; manganese peroxidase (MnP) is applied to induce the in vitro oxidation of the broad-spectrum antibiotic sulfamethoxazole (SMX). 87.04% of the SMX is transformed following first-order kinetics (kobs = 0.438/h) within 6 h when 40 U/l of MnP is added. The reaction kinetics are investigated under different conditions, including pH, MnP activity, and H2O2 concentration. The active species Mn3+ is responsible for the oxidation of SMX, and the Mn3+ production rate is monitored to reveal the interaction among MnP, Mn3+, and SMX, computational analysis, overview. Possible oxidation pathways of SMX are proposed based on single-electron transfer mechanism, which primarily included the S-N bond cleavage, the C-S bond cleavage, and one electron loss without bond breakage. It is then transformed to hydrolysis, N-H oxidation, self-coupling, and carboxylic acid coupling products. SMX stepwise undergoes an N-H oxidation and eventually converts into nitroso benzene and a nitro benzene compound. In addition, the sulfamethoxazole cation radical can also turn into self-coupling products, such as SMX-dimer [Ding 2021]
Substrates and products in Phanerodontia chrysosporium: gallic acid + H2O2 -> ? [Chowdhary 2019]
Cofactors in Phanerodontia chrysosporium: heme (heme protein containing protoporphyrin IX, 0.7 heme per enzyme molecule, iron ions are coordinated with prosthetic groups as high-spin ferriheme complexes) [Paszczynski 1986]; heme (heme component at the active site) [Aitken 1989]; heme (heme protein) [Glenn 1986, Wariishi 1988, Dass 1990, Tuor 1992, Wariishi 1989b, Palma 2000, Hofrichter 2002, Reading 2000, Youngs 2000]; heme (iron protoporphyrin IX prosthetic group) [Wariishi 1988]; heme (one iron protoporphyrin IX prosthetic group per enzyme molecule) [Wariishi 1989a, Wariishi 1992, Tuor 1992, Wariishi 1989b, Gold 1988]; heme (enzyme contains a pentacoordinated, essentially high-spin ferric heme) [Banci 1992, Reading 2000]; heme (enzyme has a single manganese binding site near the heme) [Wariishi 1992]; heme (enzyme contains prosthetic heme, substrates are oxidized via delta-meso heme edge of the enzyme) [Harris 1991]; heme (heme iron of the native enzyme is ferric, high-spin and pentacoordinate with a proximal histidine ligand, important catalytic residues in the heme pocket are conserved: proximal His-173 and Asp-242, distal His-46, Arg-42, Asn-80 and Glu-74) [Gelpke 2000]; heme (heme environment, Phe-190 plays a critical role in stabilizing the heme environment, it acts as a steric barrier that protects the heme from reducing agents, increasing pH from 5.0 to 8.5 induces a Fe3+ high- to a low-spin transition) [Kishi 1997]; heme (important cofactor for production of active recombinant enzyme. Amendment of yeast cultures with heme increases concentrations of active recombinant enzyme) [Jiang 2008b]; heme [Zhang 2009, Hu 2009, Ding 2021, Chowdhary 2019]
Metals and ions in Phanerodontia chrysosporium: Mn2+ (stimulates) [Paszczynski 1986]; Mn2+ (increases MnP activity, stimulates MnP production) [Aitken 1989]; Mn2+ (Mn2+ causes a concentration-dependent increase in total enzyme activity, little or no activity in absence of Mn2+) [Pease 1992]; 11 ppm Mn2+ in growth medium induces MnP synthesis [Datta 1991]; Ca2+ (MnP has 2 structural calcium ions) [Matsubara 1996]; Ca2+ (MnP calcium binding site, calcium content: 4 mol per mol of native MnP, 2 mol per mol of recombinant and A48C/A63C double mutant MnP, calcium decreases the rate of thermal inactivation) [Reading 2000]; Cd2+ (Cd2+ exhibizs octahedral, hexacoordinate ligation geom,etry similar to that of Mn2+. Cd2+ also binds to a putative second weak metal-binding site with tetrahedral geometry at the C-terminus of the protein) [Sundaramoorthy 2005]; Sm3+ (coordination of Sm(III) at the Mn-binding site is octacoordinate. The reversible binding of Sm(III) may be a useful model for the reversible binding of Mn(III) to the enzyme, which is too unstable to allow similar examination) [Sundaramoorthy 2005]; Mn2+ (the proposed role of Mn2+ chelators in the enzyme mechanism is to release Mn3+ from the enzyme) [Urek 2004]; Manganese [Zhang 2009]
Activators (+) in Phanerodontia chrysosporium: H2O2 (H2O2-dependent) [Paszczynski 1986, Aitken 1989, Glenn 1986, Wariishi 1988, Wariishi 1989a, Dass 1990, Banci 1992, Wariishi 1992, Tuor 1992, Pease 1992, Harris 1991, Popp 1991, Aitken 1990, Datta 1991, Wariishi 1989b, Gold 1988, Paszczynski 1988]; 1 mM verartryl alcohol in growth medium increases activity 2fold [Paszczynski 1986]; alpha-hydroxy acid (activates by chelating and stabilizing Mn3+ rather than activating the enzyme) [Glenn 1986]; Lactate (stimulates by complexing with and stabilizing Mn3+) [Glenn 1986, Wariishi 1989a, Aitken 1990, Gold 1988]; alpha-hydroxy acid (stimulates by chelating Mn3+ and stabilizing its high redox potential) [Wariishi 1989a, Gold 1988]; citrate (stimulates by chelating Mn3+ and stabilizing its high redox potential) [Wariishi 1989a, Gold 1988]; succinate (activates, stabilizes Mn3+ less effective than citrate or lactate) [Wariishi 1989a]; 1,10-phenanthroline (slightly activates, chelates Mn3+) [Wariishi 1992]; alpha-hydroxy acid [Wariishi 1992]; cellobionate (activates, chelates Mn3+) [Wariishi 1992]; citrate (activates, stabilizes Mn3+ in aqueous solution with a relatively high redox potential) [Wariishi 1992]; L-malate (activates by chelating and stabilizing Mn3+) [Wariishi 1992, Gold 1988]; L-Tartrate (activates, stabilizes Mn3+ in aqueous solution with a relatively high redox potential) [Wariishi 1992]; Lactate (activates, stabilizes Mn3+ in aqueous solution with a relatively high redox potential) [Wariishi 1992, Wariishi 1989b]; malonate (activates, stabilizes Mn3+ in aqueous solution with a relatively high redox potential, most effective physiological chelator excreted by the fungus) [Wariishi 1992]; dramatic stimulation by chelating organic acids as C2- and C3-dicarboxylic or alpha-hydroxyl acids facilitate the dissociation of Mn(III) from manganese-enzyme complex, greater activation with weakly binding chelators with a low binding constant, e.g. lactate or tartrate [Wariishi 1992]; succinate is no Mn3+ chelator and activator [Wariishi 1992]; nitrilotriacetate (slightly activates, chelates Mn3+) [Wariishi 1992]; oxalate (activates by chelating and stabilizing Mn3+) [Wariishi 1992, Wariishi 1989b, Gelpke 2000]; Polyglutamate (slightly activates, stabilizes Mn3+ in aqueous solution with a relatively high redox potential) [Wariishi 1992]; alpha-hydroxy acid (stimulates by stabilizing Mn3+) [Harris 1991]; citrate (activates, forms stable Mn3+ complex) [Aitken 1990]; L-malate (activates, forms stable Mn3+ complex) [Aitken 1990]
Activators (+) in Phanerodontia chrysosporium: L-Tartrate (activates, forms stable Mn3+ complex) [Aitken 1990, Paszczynski 1988]; succinate, formate and acetate do not stabilize Mn3+ [Aitken 1990]; diphosphate (less activation than by lactate or malonate) [Wariishi 1989b]; malonate (stabilizes Mn3+ at a relatively high redox potential and facilitate oxidation of organic substrates) [Wariishi 1989b]; oxalate (less activation than by lactate or malonate) [Wariishi 1989b]; L-Tartrate [Gold 1988]; malonate [Gelpke 2000]; malonate (stabilizes Mn3+ as chelator) [Youngs 2000]; oxalate (potent chelator of Mn3+) [Youngs 2000]; Pc reducer (the activity of manganese peroxidase is promoted by Pc reducer at concentrations less than 0.2 mg/ml) [Hu 2009]
Inhibitors (-) in Phanerodontia chrysosporium: ascorbic acid (0.1 mM, 100% inhibition) [Paszczynski 1986]; Co2+ (0.1 mM, 67% inhibition) [Paszczynski 1986]; Cu2+ (0.1 mM, 62% inhibition) [Paszczynski 1986]; Fe2+ (0.1 mM, 77% inhibition) [Paszczynski 1986]; Fe3+ (0.1 mM, 34% inhibition) [Paszczynski 1986]; H2O2 (above 0.2 mM) [Paszczynski 1986]; not inhibited by 5% ethanol, v/v; not inhibited by salicylic acid [Paszczynski 1986]; Superoxide dismutase (inhibits oxidation of vanillylacetone by about 80%) [Paszczynski 1986]; H2O2 (inactivation fits a first-order decay, rapid initial inactivation step) [Aitken 1989]; 1,10-phenanthroline (inhibits competitive Mn(III)-malonate formation) [Wariishi 1992]; cellobionate (inhibits competitive Mn(III)-malonate formation) [Wariishi 1992]; not inhibited by succinate [Wariishi 1992]; nitrilotriacetate (inhibits competitive Mn(III)-malonate formation) [Wariishi 1992]; H2O2 (inhibitory at high concentrations, phenol red is the most sensitive, vanillylacetone the least sensitive substrate to inhibition, Mn2+ protects against inhibition) [Pease 1992]; Co2+ (at concentrations below 4 mM in presence of H2O2 competitive inhibitor to Mn2+, slightly stimulates NaN3 or alkylhydrazine inactivation) [Harris 1991]; Cu2+ [Harris 1991, Paszczynski 1988]; diphosphate [Harris 1991, Popp 1991]; ethylhydrazine (time-dependent inactivation via delta-meso-ethylheme adduct at pH 7.0, slightly stimulated by Co2+) [Harris 1991]; Fe3+ [Harris 1991]; methylhydrazine (slow inactivation in presence of H2O2, concentration- and time-dependent, slightly stimulated by Co2+) [Harris 1991]; NaN3 (complete inactivation within 2 min in presence of H2O2, accompanied by azidyl radical formation, prosthetic heme is converted to meso-azido adduct which is more rapidly oxidized by H2O2 than prosthetic heme, 2 equivalents of azide are oxidized before the enzyme molecule is inactivated, inactivation is slightly stimulated by Co2+) [Harris 1991]; phenyldiazene (concentration-dependent inactivation) [Harris 1991]; phenylhydrazine (rapid inactivation, concentration-dependent, no heme adducts detectable, inactivation is slightly stimulated by Co2+) [Harris 1991]; acetate (100 mM) [Aitken 1990]; Cu2+ (inhibits by catalyzing the H2O2-dependent reduction of Mn3+) [Aitken 1990]; diphosphate (inhibits oxidation of 2,2-azino-di-3-ethylbenzothiazoline-6-sulfonate) [Aitken 1990]; formate [Aitken 1990]; glutathione [Wariishi 1989b]; Co2+ [Paszczynski 1988]; Fe2+ [Paszczynski 1988]
Inhibitors (-) in Phanerodontia chrysosporium: H2O2 (1 mM, complete, irreversible inactivation of wild-type enzyme correlated with the production of methionine sulfoxide, full activity can be retained by engineering Asn-81, which might have conformational changes due to the environment of the pocket, to a non-bulky and non-oxidizable Ser) [Miyazaki 2001]; Cd2+ (competitive inhibitor to Mn2+, uncompetitive to H2O2, reversibly inhibits oxidation of Mn2+ and Mn3+-mediated oxidation of 2,6-dimethoxyphenol, but not oxidation of phenols in absence of Mn2+, Cd2+ inhibits reduction of compound I and II by Mn2+ at pH 4.5 and binds at the Mn2+-binding site, kinetics of inhibition) [Youngs 2000]; Co2+ (competitive inhibitor to Mn2+) [Youngs 2000]; Eu3+ (competitive inhibitor to Mn2+) [Youngs 2000]; not inhibited by Ca2+ and Mg2+ [Youngs 2000]; Sm3+ (competitive inhibitor to Mn2+) [Youngs 2000]; cysteine (decolorization of bromocresol purple) [Christian 2003]; EDTA (decolorization of bromocresol purple) [Christian 2003]; NaN3 (decolorization of bromocresol purple) [Christian 2003]; acetate (1 mM, 58% inhibition) [Urek 2004]; ascorbic acid (2 mM, complete inhibition) [Urek 2004]; beta-mercaptoethanol (2 mM, complete inhibition) [Urek 2004]; N-bromosuccinimide [Urek 2004]; N-ethyl-5-phenylisoxazolium 3'-sulfonate (1 mM, 28% inhibition) [Urek 2004]; NaN3 (2 mM, complete inhibition) [Urek 2004]; Pc reducer (the activity of manganese peroxidase is inhibited by Pc reducer at concentrations higher than 0.2 mg/ml) [Hu 2009]; diphosphate (diphosphate, as a Mn(III) complexing agent can negatively influence the oxidation capacity of Mn3+, which is used to verify the contribution of Mn3+ and other active species to the degradation of SMX) [Ding 2021]; H2O2 (at high concentrations) [Ding 2021]
Ki in Phanerodontia chrysosporium: 0.402 mM for methylhydrazine [Harris 1991]; 1 mM for Co2+ [Harris 1991, Youngs 2000]; transient-state inhibition constants [Youngs 2000]; 0.004 mM for Cd2+ (oxidation of 2,6-dimethoxyphenol) [Youngs 2000]; 0.01 mM for Cd2+ (oxidation of Mn2+) [Youngs 2000]
KM in Phanerodontia chrysosporium: 0.08 mM for Mn2+ [Glenn 1986, Gold 1988]; 0.14 mM for H2O2 [Glenn 1986]; 0.004 mM for Mn2+ (isoenzyme H5) [Pease 1992]; 0.009 mM for Mn2+ (isoenzyme H4) [Pease 1992]; 0.016 mM for Mn2+ (isoenzyme H3) [Pease 1992]; 0.021 mM for H2O2 (isoenzyme H5) [Pease 1992]; 0.022 mM for vanillylacetone (isoenzyme H5) [Pease 1992]; 0.024 mM for vanillylacetone (isoenzyme H4) [Pease 1992]; 0.031 mM for vanillylacetone (isoenzyme H3) [Pease 1992]; 0.032 mM for H2O2 (isoenzyme H4) [Pease 1992]; 0.034 mM for H2O2 (isoenzyme H3) [Pease 1992]; 0.036 mM for Mn2+ [Aitken 1990]; 0.057-0.059 mM for H2O2 (Mn3+-tartrate formation) [Aitken 1990]; 0.0057 mM for H2O2 (mutant R177E) [Gelpke 2000]; 0.0078 mM for H2O2 (mutant R177Q) [Gelpke 2000]; 0.0121 mM for H2O2 (mutant R177N) [Gelpke 2000]; 0.0126 mM for H2O2 (mutant R177D) [Gelpke 2000]; 0.039 mM for H2O2 (mutant R177A) [Gelpke 2000]; 0.044 mM for H2O2 (mutant R177K) [Gelpke 2000]; 0.055 mM for H2O2 (wild-type MnP) [Gelpke 2000]; 0.09 mM for Mn2+ (wild-type MnP) [Gelpke 2000]; 1.64 mM for Mn2+ (mutant R177A) [Gelpke 2000]; 2.15 mM for Mn2+ (mutant R177D) [Gelpke 2000]; 2.32 mM for Mn2+ (mutant R177K) [Gelpke 2000]; 2.91 mM for Mn2+ (mutant R177Q) [Gelpke 2000]; 3.61 mM for Mn2+ (mutant R177N) [Gelpke 2000]; 3.9 mM for Mn2+ (mutant R177E) [Gelpke 2000]; 4.4 mM for Mn2+ (mutant E35Q) [Gelpke 2000]; 0.0537 mM for Mn2+ [Matsubara 1996]; 0.005 mM for H2O2 (0.1 mM Mn2+, PCH6) [Palma 2000]; 0.006 mM for H2O2 (0.1 mM Mn2+, PCH5) [Palma 2000]; 0.0066 mM for 2,6-dimethoxyphenol (Mn2+-dependent activity, PCH6) [Palma 2000]; 0.0092 mM for H2O2 (0.1 mM Mn2+, PCH4) [Palma 2000]; 0.011 mM for 2,6-dimethoxyphenol (Mn2+-dependent activity, PCH5) [Palma 2000]; 0.0156 mM for Mn2+ (PCH4) [Palma 2000]; 0.0175 mM for Mn2+ (PCH5) [Palma 2000]; 0.018 mM for 2,6-dimethoxyphenol (Mn2+-dependent activity, PCH4) [Palma 2000]; 0.045 mM for Mn2+ (PCH6) [Palma 2000]; 0.039 mM for H2O2 (wild-type MnP1) [Kishi 1997]; 0.039-0.041 mM for H2O2 (MnP1 from mutants F190Y, F190L, F190I and F190A) [Kishi 1997]; 0.074-0.08 mM for Mn2+ (MnP1 from mutants F190Y, F190L, F190I and F190A) [Kishi 1997]; 0.083 mM for Mn2+ (wild-type MnP1) [Kishi 1997]; 0.42 mM for ferrocyanide (MnP1 from mutant F190A) [Kishi 1997]; 0.42 mM for ferrocyanide (mutant enzyme F190A, at pH 4.5 and 25°C) [Kishi 1997]; 3.4-3.8 mM for ferrocyanide (MnP1 from mutants F190Y, F190L, F190I) [Kishi 1997]; 3.4-3.8 mM for ferrocyanide (mutant enzyme F190I, at pH 4.5 and 25°C) [Kishi 1997]
KM in Phanerodontia chrysosporium: 3.5 mM for ferrocyanide (wild-type MnP1) [Kishi 1997]; 3.5 mM for ferrocyanide (mutant enzyme F190L, at pH 4.5 and 25 °C) [Kishi 1997]; 0.055 mM for H2O2 (recombinant enzyme) [Gu 2003]; 0.058 mM for H2O2 (wild-type enzyme) [Gu 2003]; 13 mM for Bromocresol green [Christian 2003]; 14 mM for bromophenol red [Christian 2003]; 18 mM for Phenol red [Christian 2003]; 25 mM for thymol blue [Christian 2003]; 29 mM for m-cresol purple [Christian 2003]; 31 mM for Bromophenol blue [Christian 2003]; 42 mM for o-cresol red [Christian 2003]; 154 mM for bromothymol blue [Christian 2003]; 2000 mM for bromocresol purple [Christian 2003]; 0.0286 mM for 2,6-dimethoxyphenol (30°C, pH 4.5) [Urek 2004]; 0.0714 mM for H2O2 (30°C, pH 4.5) [Urek 2004]
kcat in Phanerodontia chrysosporium: 39 s-1 for Phenol red (isoenzyme H5) [Pease 1992]; 40 s-1 for guaiacol (isoenzyme H5) [Pease 1992]; 41 s-1 for Phenol red (isoenzyme H4) [Pease 1992]; 53 s-1 for guaiacol (isoenzyme H3) [Pease 1992]; 56 s-1 for guaiacol (isoenzyme H4) [Pease 1992]; 66 s-1 for Phenol red (isoenzyme H3) [Pease 1992]; 76 s-1 for vanillylacetone (isoenzyme H5) [Pease 1992]; 90.3 s-1 for vanillylacetone (isoenzyme H4) [Pease 1992]; 97 s-1 for vanillylacetone (isoenzyme H3) [Pease 1992]; 98.3 s-1 for Mn(III)-tartrate (preparation M2) [Aitken 1990]; 118 s-1 for Mn3+-tartrate (preparation M1) [Aitken 1990]; 0.77 s-1 for Mn2+ (mutant E35Q) [Gelpke 2000]; 17.3 s-1 for H2O2 (mutant R177E) [Gelpke 2000]; 23.2 s-1 for H2O2 (mutant R177Q) [Gelpke 2000]; 25 s-1 for Mn2+ (mutant R177Q) [Gelpke 2000]; 25.5 s-1 for Mn2+ (mutant R177E) [Gelpke 2000]; 28.8 s-1 for H2O2 (mutant R177D) [Gelpke 2000]; 30.2 s-1 for Mn2+ (mutant R177D) [Gelpke 2000]; 34.6 s-1 for Mn2+ (mutant R177N) [Gelpke 2000]; 35.8 s-1 for H2O2 (mutant R177N) [Gelpke 2000]; 184 s-1 for Mn2+ (mutant R177A) [Gelpke 2000]; 190 s-1 for H2O2 (mutant R177A) [Gelpke 2000]; 252 s-1 for H2O2 (wild-type MnP) [Gelpke 2000]; 256 s-1 for Mn2+ (wild-type MnP) [Gelpke 2000]; 262 s-1 for Mn2+ (mutant R177K) [Gelpke 2000]; 273 s-1 for H2O2 (mutant R177K) [Gelpke 2000]; 125 s-1 for Mn2+ [Matsubara 1996]; 3.4-4.2 s-1 for ferrocyanide (MnP1 from mutants F190Y, F190L, F190I) [Kishi 1997]; 4 s-1 for ferrocyanide (wild-type MnP1) [Kishi 1997]; 14.6 s-1 for ferrocyanide (MnP1 from mutant F190A) [Kishi 1997]; 240-290 s-1 for Mn2+ (MnP1 from mutants F190Y, F190L, F190I and F190A) [Kishi 1997]; 290 s-1 for Mn2+ (wild-type MnP1) [Kishi 1997]; 24 s-1 for Mn2+ (A48C/A63C double mutant MnP after thermal treatment at 37°C for 15 min) [Reading 2000]; 218 s-1 for Mn2+ (native MnP) [Reading 2000]; 270-273 s-1 for Mn2+ (recombinant MnP and A48C/A63C double mutant MnP) [Reading 2000]; 168 s-1 for H2O2 (recombinant enzyme) [Gu 2003]; 237 s-1 for H2O2 (wild-type enzyme) [Gu 2003]
Specific activity in Phanerodontia chrysosporium: 65-134 µmol/min/mg (depending on culture age) [Paszczynski 1986]; 216-467, 1 unit: initial increase in absorbance of 1.0 per min at 465 nm [Aitken 1989, Aitken 1990]; 180 µmol/min/mg (Mn3+-lactate complex formation) [Glenn 1986]; 23 µmol/min/mg (isoenzyme H5) [Dass 1990]; 107 µmol/min/mg (isoenzyme H4) [Dass 1990]; 38.5 µmol/min/mg [Datta 1991]; 100 µmol/min/mg [Paszczynski 1988]; 484.8 µmol/min/mg [Urek 2004]; 0.055 U/ml, R42A mutant, in the presence of 2,6-dimethoxyphenol [Zhang 2009]; 0.069 U/ml, N131D mutant, in the presence of 2,6-dimethoxyphenol [Zhang 2009]; 0.076 U/ml, wild-type enzyme, in the presence of 2,6-dimethoxyphenol [Zhang 2009]; 17.2 µmol/min/mg (recombinant protein, pH 4.5, 37°C) [Ninomiya 2014]; 425 U/l of MnP is extracted from the liquid fermentation medium of Phanerochaete chrysosporium and exhibits an efficient catalytic performance for SMX transformation. Optimal activity when the external parameters are designed at pH 5.0, an enzyme activity above 40 U/l, and an H2O2 concentration of 0.2 mM [Ding 2021]
Function in Phanerodontia chrysosporium: physiological function (manganese peroxidase (MnP) is the most common lignin-degrading enzyme produced by white-rot basidiomycetes fungi. It can catalyze Mn2+ into Mn3+ by the addition of H2O2 or organic peroxide, and it can mediate the oxidation of a substrate) [Ding 2021]; physiological function (manganese peroxidase is a key contributor in the microbial ligninolytic system. It mainly oxidizes Mn2+ ions that remain present in wood and soils, into more reactive Mn3+ form, stabilized by fungal chelators like oxalic acids. Mn3+ acts as a diffusible redox intermediate, a low molecular weight compound, which breaks phenolic lignin and produces free radicals that have a tendency to disintegrate involuntarily) [Chowdhary 2019]
Expression in Phanerodontia chrysosporium: up-regulated (the optimum temperature for MnP production is 37°C. The amount of MnP registered at this temperature is 2.4 and 2.1times higher than that obtained in the treatments incubated at 30°C) [Vassilev 2009]
Localisation in Phanerodontia chrysosporium: extracellular (appears to be closely related to mycelium) [Paszczynski 1986]; extracellular [Aitken 1989, Glenn 1986, Wariishi 1988, Wariishi 1989a, Dass 1990, Banci 1992, Wariishi 1992, Tuor 1992, Pease 1992, Harris 1991, Popp 1991, Aitken 1990, Datta 1991, Wariishi 1989b, Gold 1988, Paszczynski 1988, Gelpke 2000, Matsubara 1996, Palma 2000, Hofrichter 2002, Kishi 1997, Youngs 2000, Sundaramoorthy 2005, Zhang 2009]
Source tissue in Phanerodontia chrysosporium: cell culture (shallow stationary culture growing on N-limited medium) [Christian 2003]; culture filtrate [Podgornik 2004]; culture condition:polyurethane foam-grown cell (higher concentrations of foam and lower levels of spore inoculums result in the formation of scattered mycelial pellets, increased autolysis of chlamydospore-like cells (a reservoir of MnP), and a higher activity of MnP. Even though MnP is a secondary metabolite, the addition of 5times more glucose and diammonium tartrate, as carbon and nitrogen sources, results in a 4fold increase in the dry cell mass. MnP activity decreases under these conditions to less than half, due to the formation of increasingly dense pellets and the inhibited lysis of chlamydospore-like cells) [Kwon 2008]; cell culture (production of ligninolytic enzyme MnP in liquid fermentation medium of Phanerochaete chrysosporium strain BKMF-1767) [Ding 2021]; culture condition (grown on wheat straw, rice straw, agriculture byproducts, or agro-industrial wastes) [Chowdhary 2019]
Post-translational modification in Phanerodontia chrysosporium: glycoprotein (17% carbohydrates) [Paszczynski 1986]; glycoprotein [Wariishi 1988, Wariishi 1989a, Wariishi 1992, Tuor 1992, Harris 1991, Wariishi 1989b, Sarkar 1997, Palma 2000, Hofrichter 2002]; glycoprotein (glycoprotein with one recognition sequence for N-linked carbohydrate at Asp-217, residue at position 10 is a potential site for O-glycosylation) [Datta 1991]; glycoprotein (native MnP is glycosylated, but not recombinant MnP) [Miyazaki 2001]; glycoprotein (with 3 potential N-glycosylation sites, but only Asn-131 binds to carbohydrate) [Matsubara 1996]; proteolytic modification (leader sequence at the N-terminus) [Matsubara 1996]; glycoprotein (glycosylation stabilizes MnP) [Reading 2000]; glycoprotein (the recombinant enzyme produced by ZBMNP16 is hyperglycosylated) [Gu 2003]
Variants in Phanerodontia chrysosporium: E35Q (engineered mutant) [Gelpke 2000]; R177A (mutant with reduced binding efficiency for Mn2+: disruption in the salt-bridge between Arg-177 and the Mn2+ binding ligand Glu-35) [Gelpke 2000]; R177D (mutant with decreased electron-transfer rate and reduced binding efficiency for Mn2+: disruption in the salt-bridge between Arg-177 and the Mn2+ binding ligand Glu-35, higher redox potential for the enzyme-bound Mn2+) [Gelpke 2000]; R177E (mutant with decreased electron-transfer rate and reduced binding efficiency for Mn2+: disruption in the salt-bridge between Arg-177 and the Mn2+ binding ligand Glu-35, higher redox potential for the enzyme-bound Mn2+) [Gelpke 2000]; R177K (mutant with reduced binding efficiency for Mn2+: disruption in the salt-bridge between Arg-177 and the Mn2+ binding ligand Glu-35) [Gelpke 2000]; R177N (mutant with decreased electron-transfer rate and reduced binding efficiency for Mn2+: disruption in the salt-bridge between Arg-177 and the Mn2+ binding ligand Glu-35, higher redox potential for the enzyme-bound Mn2+) [Gelpke 2000]; R177Q (mutant with decreased electron-transfer rate and reduced binding efficiency for Mn2+: disruption in the salt-bridge between Arg-177 and the Mn2+ binding ligand Glu-35, higher redox potential for the enzyme-bound Mn2+) [Gelpke 2000]; M237L (engineered mutant) [Miyazaki 2001]; M273L (mutant with high H2O2 resistance, i.e. 4.1fold higher than that of wild-type, Met-273 is located near the active site pocket and is converted to a non-oxidizable Leu) [Miyazaki 2001]; M67L (engineered mutant) [Miyazaki 2001]; N81S (mutant enzyme is not inhibited by 1 mM H2O2, H2O2-dependency is 5.5fold higher than that of wild-type, engineering of Asn-81, which might have conformational changes due to the environment of the pocket, to a non-bulky and non-oxidizable Ser) [Miyazaki 2001]; S168W (mutant can oxidize both Mn2+ and typical lignin peroxidase substrates such as veratryl alcohol) [Hofrichter 2002]; F190A (mutant MnP: apparent Km-value for ferrocyanide oxidation is 1/8 of that for wild-type MnP and kcat is 4fold greater than that for wild-type enzyme, mutant enzyme is significantly destabilized to thermal denaturation, unstable at 37°C, rates of spontaneous reduction of the oxidized intermediates, compound I and II, are dramatically increased compared with those for the wild-type MnP) [Kishi 1997]; F190I (mutant enzyme is significantly destabilized to thermal denaturation, unstable at 37°C, rates of spontaneous reduction of the oxidized intermediates, compound I and II, are 2fold greater than those for the wild-type MnP) [Kishi 1997]

References:
[Paszczynski 1986] Paszczynski, A.; Huynh, V.B.; Crawford, R.L. Comparison of ligninase-I and peroxidase-M2 from the white-rot fungus Phanerochaete chrysosporium (1986), Arch. Biochem. Biophys., 244, 750-765.
[Aitken 1989] Aitken, M.; Irvine, R.L. Stability testing of ligninase and Mn-peroxidase from Phanerochaete chrysosporium (1989), Biotechnol. Bioeng., 34, 1251-1260.
[Glenn 1986] Glenn, J.K.; Akileswaran, L.; Gold, M.H. Mn(II) oxidation is the principal function of the extracellular Mn-peroxidase from Phanerochaete chrysosporium (1986), Arch. Biochem. Biophys., 251, 688-696.
[Wariishi 1988] Wariishi, H.; Akileswaran, L.; Gold, M.H. Manganese peroxidase from the basidiomycete Phanerochaete chrysosporium: spectral characterization of the oxidized states and the catalytic cycle (1988), Biochemistry, 27, 5365-5370.
[Wariishi 1989a] Wariishi, H.; Dunford, H.B.; MacDonald, I.D.; Gold, M.H. Manganese peroxidase from the lignin-degrading basidiomycete Phanerochaete chrysosporium. Transient state kinetics and reaction mechanism (1989), J. Biol. Chem., 264, 3335-3340.
[Dass 1990] Dass, S.B.; Reddy, C.A. Characterization of extracellular peroxidases produced by acetate-buffered cultures of the lignin-degrading basidiomycete Phanerochaete chrysosporium (1990), FEMS Microbiol. Lett., 69, 221-224.
[Banci 1992] Banci, L.; Bertini, I.; Pease, E.A.; Tien, M.; Turano, P. 1H NMR investigation of manganese peroxidase from Phanerochaete chrysosporium. A comparison with other peroxidases (1992), Biochemistry, 31, 10009-10017.
[Wariishi 1992] Wariishi, H.; Valli, K.; Gold, M.H. Manganese(II) oxidation by manganese peroxidase from the basidiomycete Phanerochaete chrysosporium. Kinetic mechanism and role of chelators (1992), J. Biol. Chem., 267, 23688-23695.
[Tuor 1992] Tuor, U.; Wariishi, H.; Schoemaker, H.E.; Gold, M.H. Oxidation of phenolic arylglycerol beta-aryl ether lignin model compounds by manganese peroxidase from Phanerochaete chrysosporium: oxidative cleavage of an alpha-carbonyl model compound (1992), Biochemistry, 31, 4986-4995.
[Pease 1992] Pease, E.A.; Tien, M. Heterogeneity and regulation of manganese peroxidases from Phanerochaete chrysosporium (1992), J. Bacteriol., 174, 3532-3540.
[Harris 1991] Harris, R.Z.; Wariishi, H.; Gold, M.H.; Ortiz de Montellano, P.R. The catalytic site of manganese peroxidase. Regiospecific addition of sodium azide and alkylhydrazines to the heme group (1991), J. Biol. Chem., 266, 8751-8758.
[Popp 1991] Popp, J.L.; Kirk, T.K. Oxidation of methoxybenzenes by manganese peroxidase and by Mn3+ (1991), Arch. Biochem. Biophys., 288, 145-148.
[Aitken 1990] Aitken, M.; Irvine, R.L. Characterization of reactions catalyzed by manganese peroxidase from Phanerochaete chrysosporium (1990), Arch. Biochem. Biophys., 276, 405-414.
[Datta 1991] Datta, A.; Bettermann, A.; Kirk, T.K. Identification of a specific manganese peroxidase among ligninolytic enzymes secreted by Phanerochaete chrysosporium during wood decay (1991), Appl. Environ. Microbiol., 57, 1453-1460.
[Wariishi 1989b] Wariishi, H.; Valli, K.; Renganathan, V.; Gold, M.H. Thiol-mediated oxidation of nonphenolic lignin model compounds by manganese peroxidase of Phanerochaete chrysosporium (1989), J. Biol. Chem., 264, 14185-14191.
[Gold 1988] Gold, M.H.; Glenn, J.K. Manganese peroxidase from Phanerochaete chrysosporium (1988), Methods Enzymol., 161, 258-264.
[Paszczynski 1988] Paszczynski, A.; Crawford, R.L.; Huynh, V.B. Manganese peroxidase from Phanerochaete chrysosporium: Purification (1988), Methods Enzymol., 161, 264-270.
[Gelpke 2000] Gelpke, M.D.S.; Youngs, H.L.; Gold, M.H. Role of arginine 177 in the MnII binding site of manganese peroxidase. Studies with R177D, R177E, R177N, and R177Q mutants (2000), Eur. J. Biochem., 267, 7038-7045.
[Miyazaki 2001] Miyazaki, C.; Takahashi, H. Engineering of the H2O2-binding pocket region of a recombinant manganese peroxidase to be resistant to H2O2 (2001), FEBS Lett., 509, 111-114.
[Sarkar 1997] Sarkar, S.; Martinez, A.T.; Martinez, M.J. Biochemical and molecular characterization of a manganese peroxidase isoenzyme from Pleurotus ostreatus (1997), Biochim. Biophys. Acta, 1339, 23-30.
[Matsubara 1996] Matsubara, M.; Suzuki, J.; Deguchi, T.; Miura, M.; Kitaoka, Y. Characterization of manganese peroxidases from the hyperlignolytic fungus IZU-154 (1996), Appl. Environ. Microbiol., 62, 4066-4072.
[Palma 2000] Palma, C.; Martinez, A.T.; Lema, J.M.; Martinez, M.J. Different fungal manganese-oxidizing peroxidases: A comparison between Bjerkandera sp. and Phanerochaete chrysosporium (2000), J. Biotechnol., 77, 235-245.
[Hofrichter 2002] Hofrichter, M. Review: Lignin conversion by manganese peroxidase (MnP) (2002), Enzyme Microb. Technol., 30, 454-466.
[Kishi 1997] Kishi, K.; Hildebrand, D.P.; Kusters-van Someren, M.; Gettemy, J.; Mauk, A.G.; Gold, M.H. Site-directed mutations at phenylalanine-190 of manganese peroxidase: Effects on stability, function, and coordination (1997), Biochemistry, 36, 4268-4277.
[Reading 2000] Reading, N.S.; Aust, S.D. Engineering a disulfide bond in recombinant manganese peroxidase results in increased thermostability (2000), Biotechnol. Prog., 16, 326-333.
[Youngs 2000] Youngs, H.L.; Sundaramoorthy, M; Gold, M.H. Effects of cadmium on manganese peroxidase. Competitive inhibition of MnII oxidation and thermal stabilization of the enzyme (2000), Eur. J. Biochem., 267, 1761-1769.
[Sundaramoorthy 2005] Sundaramoorthy, M.; Youngs, H.L.; Gold, M.H.; Poulos, T.L. High-resolution crystal structure of manganese peroxidase: substrate and inhibitor complexes (2005), Biochemistry, 44, 6463-6470.
[Gu 2003] Gu, L.; Lajoie, C.; Kelly, C. Expression of a Phanerochaete chrysosporium manganese peroxidase gene in the yeast Pichia pastoris (2003), Biotechnol. Prog., 19, 1403-1409.
[Christian 2003] Christian, V.V.; Shrivastava, R.; Novotny, C.; Vyas, B.R. Decolorization of sulfonphthalein dyes by manganese peroxidase activity of the white-rot fungus Phanerochaete chrysosporium (2003), FEMS Microbiol. Rev., 48, 771-774.
[Podgornik 2004] Podgornik, H.; Podgornik, A. Separation of manganese peroxidase isoenzymes on strong anion-exchange monolithic column using pH-salt gradient (2004), J. Chromatogr. B, 799, 343-347.
[Urek 2004] Urek, R.O.; Pazarlioglu, N.K. Purification and partial characterization of manganese peroxidase from immobilized Phanerochaete chrysosporium (2004), Proc. Biochem., 39, 2061-2068.
[Jiang 2008b] Jiang, F.; Kongsaeree, P.; Charron, R.; Lajoie, C.; Xu, H.; Scott, G.; Kelly, C. Production and separation of manganese peroxidase from heme amended yeast cultures (2008), Biotechnol. Bioeng., 99, 540-549.
[Kwon 2008] Kwon, H.; Chung, E.; Oh, J.; Lee, C.; Ahn, I. Optimized production of lignolytic manganese peroxidase in immobilized cultures of Phanerochaete chrysosporium (2008), Biotechnol. Bioprocess Eng., 13, 108-114.
[Hwang 2008] Hwang, S.; Lee, C.H.; Ahn, I.S.; Park, K. Manganese peroxidase-catalyzed oxidative degradation of vanillylacetone (2008), Chemosphere, 72, 572-577.
[Zhang 2009] Zhang, X.; Wang, Y.; Wang, L.; Chen, G.; Liu, W.; Gao, P. Site-directed mutagenesis of manganese peroxidase from Phanerochaete chrysosporium in an in vitro expression system (2009), J. Biotechnol., 139, 176-178.
[Ruiz-Duenas 2009] Ruiz-Duenas, F.J.; Morales, M.; Garcia, E.; Miki, Y.; Martinez, M.J.; Martinez, A.T. Substrate oxidation sites in versatile peroxidase and other basidiomycete peroxidases (2009), J. Exp. Bot., 60, 441-452.
[Hu 2009] Hu, M.; Zhang, W.; Wu, Y.; Gao, P.; Lu, X. Characteristics and function of a low-molecular-weight compound with reductive activity from Phanerochaete chrysosporium in lignin biodegradation (2009), Biores. Technol., 100, 2077-2081.
[Vassilev 2009] Vassilev, N.; Requena, A.; Nieto, L.; Nikolaeva, I.; Vassileva, M. Production of manganese peroxidase by Phanerochaete chrisosporium grown on medium containing agro-wastes/rock phosphate and biocontrol properties of the final product (2009), Ind. Crops Prod., 30, 28-32.
[Ninomiya 2014] Ninomiya, R.; Zhu, B.; Kojima, T.; Iwasaki, Y.; Nakano, H. Role of disulfide bond isomerase DsbC, calcium ions, and hemin in cell-free protein synthesis of active manganese peroxidase isolated from Phanerochaete chrysosporium (2014), J. Biosci. Bioeng., 117, 652-657 .
[Wen 2010] Wen, X.; Jia, Y.; Li, J. Enzymatic degradation of tetracycline and oxytetracycline by crude manganese peroxidase prepared from Phanerochaete chrysosporium (2010), J. Hazard. Mater., 177, 924-928 .
[Ding 2021] Ding, Y.; Cui, K.; Guo, Z.; Cui, M.; Chen, Y. Manganese peroxidase mediated oxidation of sulfamethoxazole integrating the computational analysis to reveal the reaction kinetics, mechanistic insights, and oxidation pathway (2021), J. Hazard. Mater., 415, 125719 .
[Chowdhary 2019] Chowdhary, P.; Shukla, G.; Raj, G.; Ferreira, L.; Bharagava, R. Microbial manganese peroxidase a ligninolytic enzyme and its ample opportunities in research (2019), SN Appl. Sci., 1, 45 .